Curated lipid reactions of one Homo sapiens enzyme (SwissLipids):

1. CoA + ATP + hexadecanoate => hexadecanoyl-CoA + diphosphate + AMP (RHEA:30752)
2. ATP + (E)-hexadec-2-enoate + CoA => AMP + (2E)-hexadecenoyl-CoA + diphosphate (RHEA:36140)

This is ACSBG1 (Long-chain-fatty-acid--CoA ligase ACSBG1, Q96GR2), Homo sapiens.